Insights Into Mitochondrial Dynamics in Chlamydial Infection
Insights Into Mitochondrial Dynamics in Chlamydial Infection. Yewei Yang, et al. Front Cell Infect Microbiol. 2022;12:835181. PMC8936178, F5

Mechanisms by which chlamydial infection alters mitochondrial dynamics. (A) Chlamydia infects host cells and releases virulence factors through T3SS effectors, resulting in potassium efflux from the cell membrane and activation of the NADPH oxidase. This induces the production of reactive oxygen species (ROS) in the cytoplasm, which acts as a secondary signal to activate the NLRX1 protein in the outer mitochondrial membrane. The activated NLRX1 protein translocates and binds to mitochondrial complex 3, resulting in massive mitochondrial ROS production and phosphorylation of the serine residue 5 8 5 of DRP1, activating DRP1. (B) Chlamydia triggers the PI3K-ATK-HMD2 signaling pathway, which results in the ubiquitination of the P53 protein and subsequently suppresses the activation of the DRP1 protein. (C) Chlamydia increases host cell miRNA-30c-5p production, which binds to the mRNA of the P53 protein and blocks its translation, hence inhibiting DRP1 protein activation. (D) Chlamydia produces the cdu1 protein, which binds to Mcl-1 and shields it from ubiquitinated degradation, hence raising Mcl-1 protein levels and preventing DRP1 oligomerization. (E) C. pneumoniae infects host cells, resulting in mitochondria dysfunction and switch of OXPHOS to glycolysis, which enhances the bacteria growth.
